Example of oncogenic signaling and downstream metabolic and physiologic imaging changes during molecular therapies
Therapeutic response assessment of high-grade gliomas during early phase drug development in the era of molecular and immunotherapies. Benjamin M. Ellingson, et al. Cancer J. ;27(5):395-403. PMC8480435, F2

PI3K activation can occur through RAS mutation or increased activation of growth factor receptor tyrosine kinase (RTKs) like EGFR. Activation or mutation of RAS results in stimulation of the RAS/RAF/extracellular signal-regulated kinase (ERK) pathway resulting in increased tumor proliferation. This increase in proliferation can be identified through the use of diffusion MRI, 18F-fluorothymidine (FLT) PET, or amino acid PET imaging techniques that have been shown to correlate with cellularity and proliferation rates (e.g. 18F-FET, 18F-fluorodopa, or 11C-methionine PET). Activation of PI3K/AKT/mTOR pathway after RTK or RAS signaling results in increased angiogenesis through expression of nitric oxide (NO) or through HIF-1α upregulation and secretion of VEGF. To measure changes in vascularity within the tumor, a variety of perfusion-sensitive MRI techniques can be used including dynamic susceptibility contrast (DSC) or dynamic contrast enhanced (DCE) MRI. Changes in oxygenation within the tumor can also be measured using imaging techniques, including oxygen-sensitive R2’ imaging or radiotracers like 18F-FMISO that is sensitive to tumor hypoxia. Activation of growth factor RTKs like EGFR also increase glucose metabolism (specific glycolysis) through activation of AKT, MYC, or a variety of other signaling mechanisms. This increase in glucose metabolism can be quantified through the use of 18F-FDG PET, hyperpolarized 13C-glucose or pyruvate, or glucose enhanced CEST imaging (i.e. “glucoCEST”). Lactate and lactic acid production, byproducts of glycolysis, can also be measured using imaging technologies such as pH-sensitive amine CEST MRI, lactate MRS, or hyperpolarized 13C-glucose or pyruvate. RTK = receptor tyrosine kinase; MEK = mitogen-activated protein kinase kinase; ERK = extracellular signal-regulated kinase; PI3K = phosphatidylinositol 3-kinase; PIP3 = Phosphatidylinositol 3,4,5-triphosphate; PIP2 = Phosphotidylinositol 4,5-Bisphosphate. PTEN = Phosphatase and tensin homolog; PDK1 = Phosphoinositide-dependent kinase 1; eNOS = enzyme nitric oxide synthase; NO = nitric oxide; TSC1/2 = Tuberous sclerosis complex 1/2; RHEB = Ras homolog enriched in brain; mTOR = Mammalian target of rapamycin; mTORC1 = mTOR complex 1; 4E-BP1 = eukaryotic translation initiation factor 4E-binding protein 1; elF4E = eukaryotic translation initiation factor 4E; HIF = hypoxia inducible factor; VEGF = vascular endothelial growth factor; LDH = CEST = chemical exchange saturation transfer; FDG = flurodeoxyglucose; FLT = flurothymidine; FMISO = fluoromisonidazole; MRI = magnetic resonance imaging; MRS = magnetic resonance spectroscopy

Text mining of the figure suggests these Homo sapiens genes: PTEN, PDK1, TSC1, TSC2, RHEB, EIF4E, MYC
